# IGFBP2
Organism: Homo sapiens
Identifier: P18065
Protein name: Insulin-like growth factor-binding protein 2

Regulation collected from pathway and interaction resources:
1. Signalling regulators without a cited paper, each activates IGFBP2: MMP9, PTEN, TGFB1 [Wang]
2. NEUROD1 (Neurogenic differentiation factor 1) induces transcription of IGFBP2 [ExTRI, GEREDB, HTRI, HTRIdb, DoRothEA confidence D; PMID 19679880]
3. PBX1 (Pre-B-cell leukemia transcription factor 1) represses transcription of IGFBP2 [Pavlidis2021; PMID 17082260]
4. SATB1 (DNA-binding protein SATB1) induces transcription of IGFBP2 [SIGNOR; PMID 17343824]
5. STAT3 (Signal transducer and activator of transcription 3) induces transcription of IGFBP2 [Pavlidis2021; PMID 23295773]
6. hsa-miR-126 targets the mRNA of IGFBP2 [miRTarBase; PMID 22170610]
7. hsa-miR-204-5p targets the mRNA of IGFBP2 [miRTarBase; PMID 27487563]
8. Binding partners, no direction known: INO80B [IntAct, Lit-BM-17, SPIKE; PMID 19095771]

Intercellular roles and location: ecm, extracellular, ligand, ligand regulator, secreted